A KEGG ortholog group

Pathways
Quorum sensing (map02024)

Name of this ortholog: sex pheromone cAD1
KEGG ortholog K20379
Symbol: cad

References
An FY and Clewell DB. Identification of the cAD1 sex pheromone precursor in Enterococcus faecalis. J Bacteriol 184:1880-7 (2002) doi:10.1128/JB.184.7.1880-1887.2002
